# PLN
Organism: Homo sapiens
Identifier: P26678
Protein name: Phospholamban

Regulation collected from pathway and interaction resources:
1. CAMK2A (Calcium/calmodulin-dependent protein kinase type II subunit alpha) acts on PLN [HPRD, PhosphoSite, iPTMnet, phosphoELM; PMID 10988285, 12692124, 2544595, 11854448, 15528241, 15728587, 16690701, 18708665, 20056922, 34320358]
2. PRKACA (cAMP-dependent protein kinase catalytic subunit alpha) activates (majority of sources) or inhibits PLN [HPRD, HPRD-phos, KEGG, PhosphoPoint, PhosphoSite, Reactome, SIGNOR, Wang, iPTMnet, phosphoELM; PMID 3759968, 9468536, 10988285, 12692124, 2544595, 12134142, 33897445]
3. AKT1 (RAC-alpha serine/threonine-protein kinase) inhibits PLN [REACH, SIGNOR, iPTMnet; PMID 19696029, 25651173, 25923014]
4. CAMK1 (Calcium/calmodulin-dependent protein kinase type 1) acts on PLN [PhosphoPoint, PhosphoSite; PMID 3759968, 9468536]
5. DMPK (Myotonin-protein kinase) activates PLN [HPRD, PhosphoPoint, Reactome, SIGNOR, SPIKE, Wang, dbPTM, iPTMnet; PMID 15598648, 17145710]
6. PPP1R3A (Protein phosphatase 1 regulatory subunit 3A) acts on PLN [HPRD, REACH; PMID 9845327, 31185731]
7. PRKG1 (cGMP-dependent protein kinase 1) activates (majority of sources) or inhibits PLN [KEGG, REACH, SIGNOR, Sparser, Wang; PMID 22199120, 33055420]
8. CAMK4 (Calcium/calmodulin-dependent protein kinase type IV) acts on PLN [phosphoELM; PMID 9468536]
9. Signalling regulators without a cited paper, each acts on PLN: CAMK2B, CAMK2D [iPTMnet]; PRKY [HPRD, PhosphoSite, phosphoELM]
10. Signalling regulators without a cited paper, each activates PLN: PPP1CA [KEGG]; PRKACA+PRKACB+PRKACG [KEGG-MEDICUS]
11. Signalling regulators without a cited paper, each inhibits PLN: PRKACB, PRKACG, PRKG2 [Wang]; PRKX [HPRD, PhosphoSite, Wang, phosphoELM]
12. ATF3 (Cyclic AMP-dependent transcription factor ATF-3) represses transcription of PLN [ExTRI, NTNU.Curated; PMID 15231818]
13. FOXP3 (Forkhead box protein P3) regulates transcription of PLN [HTRIdb; PMID 20554955]
14. Transcription factors without a cited paper, each regulates transcription of PLN: THRB [ARACNe-GTEx, KEGG, DoRothEA confidence D]
15. Phosphorylation at Ser16 by PRKACA [HPRD, KEA, PhosphoSite, Reactome, SIGNOR, phosphoELM; PMID 3759968, 9468536, 10988285, 2544595]; PRKG1 [REACH, SIGNOR, Sparser; PMID 22199120, 33055420]; CAMK2A [KEA; PMID 10988285, 2544595]; DMPK [Reactome, dbPTM; PMID 15598648]; PRKX [HPRD, PhosphoSite, phosphoELM]; PRKY [HPRD, PhosphoSite, phosphoELM]
16. Phosphorylation at Thr17 by AKT1 [REACH, SIGNOR; PMID 19696029, 25651173, 25923014]; PRKACA [KEA; PMID 10988285, 12692124, 2544595]; CAMK2A [HPRD, KEA, PhosphoSite, phosphoELM; PMID 10988285, 12692124, 2544595]; CAMK1 [KEA; PMID 3759968, 9468536]; CAMK4 [KEA; PMID 9468536]
17. Binding partners, no direction known: BCL2L13 [HINT, HuRI, IntAct; PMID 25910212, 32296183]; DDX25 [KEGG]; EDA [HINT, HuRI, IntAct; PMID 25910212, 24722188, 25416956, 31515488, 32296183]; LDLRAD1 [HuRI, IntAct; PMID 24722188, 32296183]; PLN [HINT, HPRD; PMID 16043693, 16897780]; S100A1 [HPRD, SPIKE; PMID 12804600, 16189514]; SLN [HINT, HPRD, SPIKE; PMID 12032137, 12692302, 16189514]; THRA [KEGG]; TRB [KEGG]; TRB [KEGG]

Intercellular roles and location: intracellular, transmembrane, transmembrane predicted